EC 3.1.1.7: acetylcholinesterase (BRENDA) (part 14 of 17)

Lu, Y.H.; He, Y.P.; Gao, X.W. Comparative studies on acetylcholinesterase characteristics between the aphids, Sitobion avenae and Rhopalosiphum padi (2013), J. Insect Sci., 13, 9-9.
Organisms: Rhopalosiphum padi, Sitobion avenae
Natural substrates and products: acetylcholine + H2O -> choline + acetate [Rhopalosiphum padi, Sitobion avenae]
Substrates and products: acetylthiocholine + H2O -> thiocholine + acetate [Rhopalosiphum padi, Sitobion avenae]; butylthiocholine + H2O -> thiocholine + butanol [Rhopalosiphum padi, Sitobion avenae]; methylthiocholine + H2O -> thiocholine + methanol [Rhopalosiphum padi, Sitobion avenae]; propylthiocholine + H2O -> thiocholine + propanol [Rhopalosiphum padi, Sitobion avenae]
Inhibitors (-): BW284c51 (highly sensitive to inhibition by BW284C51) [Rhopalosiphum padi, Sitobion avenae]; eserine (highly sensitive to inhibition by eserine (20% residual activity at 0.01 mM)) [Rhopalosiphum padi]; eserine (highly sensitive to inhibition by eserine (10% residual activity at 0.01 mM)) [Sitobion avenae]; methomyl [Rhopalosiphum padi, Sitobion avenae]; pirimicarb [Rhopalosiphum padi, Sitobion avenae]; thiodicarb [Rhopalosiphum padi, Sitobion avenae]
IC50: 0.00093 mM for thiodicarb (purified enzyme, at pH 7.5 and 30°C) [Rhopalosiphum padi]; 0.001 mM for BW284c51 (purified enzyme, at pH 7.5 and 30°C) [Sitobion avenae]; 0.00159 mM for thiodicarb (purified enzyme, at pH 7.5 and 30°C) [Sitobion avenae]; 0.00164 mM for eserine (purified enzyme, at pH 7.5 and 30°C) [Sitobion avenae]; 0.00189 mM for eserine (purified enzyme, at pH 7.5 and 30°C) [Rhopalosiphum padi]; 0.00226 mM for pirimicarb (purified enzyme, at pH 7.5 and 30°C) [Rhopalosiphum padi]; 0.00257 mM for BW284c51 (purified enzyme, at pH 7.5 and 30°C) [Rhopalosiphum padi]; 0.00351 mM for pirimicarb (purified enzyme, at pH 7.5 and 30°C) [Sitobion avenae]; 0.00556 mM for methomyl (purified enzyme, at pH 7.5 and 30°C) [Rhopalosiphum padi]; 0.00723 mM for methomyl (purified enzyme, at pH 7.5 and 30°C) [Sitobion avenae]
KM: 0.67 mM for butylthiocholine (purified enzyme, at pH 7.5 and 30°C) [Rhopalosiphum padi]; 0.85 mM for propylthiocholine (purified enzyme, at pH 7.5 and 30°C) [Rhopalosiphum padi]; 0.93 mM for propylthiocholine (purified enzyme, at pH 7.5 and 30°C) [Sitobion avenae]; 1.69 mM for butylthiocholine (purified enzyme, at pH 7.5 and 30°C) [Sitobion avenae]; 2.18 mM for acetylthiocholine (purified enzyme, at pH 7.5 and 30°C) [Rhopalosiphum padi]; 2.23 mM for methylthiocholine (purified enzyme, at pH 7.5 and 30°C) [Sitobion avenae]; 2.28 mM for acetylthiocholine (purified enzyme, at pH 7.5 and 30°C) [Sitobion avenae]; 2.45 mM for methylthiocholine (purified enzyme, at pH 7.5 and 30°C) [Rhopalosiphum padi]
Specific activity: 0.0177 µmol/min/mg (with methylthiocholine as substrate, purified enzyme, at pH 7.5 and 30°C) [Rhopalosiphum padi]; 0.0203 µmol/min/mg (with methylthiocholine as substrate, purified enzyme, at pH 7.5 and 30°C) [Sitobion avenae]; 0.0704 µmol/min/mg (with acetylthiocholine as substrate, purified enzyme, at pH 7.5 and 30°C) [Rhopalosiphum padi]; 0.0986 µmol/min/mg (with acetylthiocholine as substrate, purified enzyme, at pH 7.5 and 30°C) [Sitobion avenae]
Purification: procainamide-based Sepharose 4B column chromatography and Sephadex G-25 gel filtration [Rhopalosiphum padi, Sitobion avenae]
Names used: AChE [Rhopalosiphum padi, Sitobion avenae]

BRENDA reference 730367
Organisms: Oomyzus sokolowskii
Protein: ace2 (E2FZ90)
Natural substrates and products: acetylcholine + H2O -> choline + acetate
Substrates and products: acetylthiocholine + H2O -> thiocholine + acetate
Inhibitors (-): dichlorvos; methamidophos
Names used: ACE2; ace2-type acetylcholinesterase; AChE

Shen, G.M.; Wang, X.N.; Dou, W.; Wang, J.J. Biochemical and molecular characterisation of acetylcholinesterase in four field populations of Bactrocera dorsalis (Hendel) (Diptera: Tephritidae) (2012), Pest Manag. Sci., 68, 1553-1563.
Organisms: Bactrocera dorsalis
Natural substrates and products: acetylcholine + H2O -> choline + acetate
Substrates and products: acetylthiocholine + H2O -> thiocholine + acetate
Inhibitors (-): Aldicarb; BW284c51; eserine (strongest inhibition); paraoxon-ethyl; propoxur
IC50: 0.00000042 mM for eserine (enzyme from larva, at pH 7.4 and 37°C); 0.00000158 mM for eserine (enzyme from pupa, at pH 7.4 and 37°C); 0.00000256 mM for eserine (enzyme from adult, at pH 7.4 and 37°C); 0.0000071 mM for paraoxon-ethyl (enzyme from larva, at pH 7.4 and 37°C); 0.00001782 mM for paraoxon-ethyl (enzyme from pupa, at pH 7.4 and 37°C); 0.00001906 mM for BW284c51 (enzyme from larva, at pH 7.4 and 37°C); 0.00002304 mM for propoxur (enzyme from larva, at pH 7.4 and 37°C); 0.00002777 mM for paraoxon-ethyl (enzyme from adult, at pH 7.4 and 37°C); 0.0000428 mM for BW284c51 (enzyme from pupa, at pH 7.4 and 37°C); 0.0000481 mM for propoxur (enzyme from pupa, at pH 7.4 and 37°C); 0.0000658 mM for propoxur (enzyme from adult, at pH 7.4 and 37°C); 0.00007052 mM for BW284c51 (enzyme from adult, at pH 7.4 and 37°C); 0.000086 mM for Aldicarb (enzyme from larva, at pH 7.4 and 37°C); 0.000292 mM for Aldicarb (enzyme from pupa, at pH 7.4 and 37°C); 0.0004217 mM for Aldicarb (enzyme from adult, at pH 7.4 and 37°C)
KM: 0.0877 mM for acetylthiocholine (enzyme from larva, at pH 7.4 and 37°C); 0.3817 mM for acetylthiocholine (enzyme from pupa, at pH 7.4 and 37°C); 0.6993 mM for acetylthiocholine (enzyme from adult, at pH 7.4 and 37°C)
kcat: 587.1 s-1 for acetylthiocholine (enzyme from adult, at pH 7.4 and 37°C); 1079 s-1 for acetylthiocholine (enzyme from pupa, at pH 7.4 and 37°C); 1820 s-1 for acetylthiocholine (enzyme from larva, at pH 7.4 and 37°C)
kcat/KM: 0.8 mM-1 s-1 for acetylthiocholine (enzyme from adult, at pH 7.4 and 37°C); 2.8 mM-1 s-1 for acetylthiocholine (enzyme from pupa, at pH 7.4 and 37°C); 20.8 mM-1 s-1 for acetylthiocholine (enzyme from larva, at pH 7.4 and 37°C)
Specific activity: 0.00412 µmol/min/mg (crude enzyme from adult, at pH 7.4 and 37°C); 0.00423 µmol/min/mg (crude enzyme from pupa, at pH 7.4 and 37°C); 0.00685 µmol/min/mg (crude enzyme from larva, at pH 7.4 and 37°C); 2.082 µmol/min/mg (505fold purified enzyme from adult, at pH 7.4 and 37°C); 2.24 µmol/min/mg (530fold purified enzyme from pupa, at pH 7.4 and 37°C); 3.998 µmol/min/mg (584fold purified enzyme from larva, at pH 7.4 and 37°C)
Source tissue: adult; larva; pupa
Subunits: x * 55000, SDS-PAGE
Molecular weight: 55000 Da (x * 55000, SDS-PAGE)
pH optimum: 7.4
Temperature optimum: 37 °C
pI: 6.4 (calculated from amino acid sequence)
Purification: procainamide affinity column chromatography
Names used: AChE

Kim, Y.H.; Cha, D.J.; Jung, J.W.; Kwon, H.W.; Lee, S.H. Molecular and kinetic properties of two acetylcholinesterases from the western honey bee, Apis mellifera (2012), PLoS ONE, 7, e48838.
Organisms: Apis mellifera
Natural substrates and products: acetylcholine + H2O -> choline + acetate
Substrates and products: acetylthiocholine + H2O -> thiocholine + acetate (isoform AChE2 has approximately 2500fold greater catalytic efficiency toward acetylthiocholine and butyrylthiocholine than isoform AChE1); butyrylthiocholine + H2O -> thiocholine + butyrate (isoform AChE2 has approximately 2500fold greater catalytic efficiency toward acetylthiocholine and butyrylthiocholine than isoform AChE1)
Inhibitors (-): BW284c51; Carbaryl; carbofuran; chlorpyrifos oxon; dichlorvos; eserine; malaoxon; not inhibited by Iso-OMPAand aldicarb; paraoxon; propoxur
IC50: 0.00000267 mM for BW284c51 (isoform AChE2, at 30°C, pH not specified in the publication); 0.00000433 mM for BW284c51 (isoform AChE1, at 30°C, pH not specified in the publication); 0.000153 mM for chlorpyrifos oxon (isoform AChE2, at 30°C, pH not specified in the publication); 0.000343 mM for Carbaryl (isoform AChE2, at 30°C, pH not specified in the publication); 0.000612 mM for chlorpyrifos oxon (isoform AChE1, at 30°C, pH not specified in the publication); 0.000902 mM for carbofuran (isoform AChE2, at 30°C, pH not specified in the publication); 0.00101 mM for paraoxon (isoform AChE2, at 30°C, pH not specified in the publication); 0.00109 mM for eserine (isoform AChE2, at 30°C, pH not specified in the publication); 0.00326 mM for malaoxon (isoform AChE2, at 30°C, pH not specified in the publication); 0.00919 mM for malaoxon (isoform AChE1, at 30°C, pH not specified in the publication); 0.0169 mM for carbofuran (isoform AChE1, at 30°C, pH not specified in the publication); 0.0173 mM for eserine (isoform AChE1, at 30°C, pH not specified in the publication); 0.0458 mM for paraoxon (isoform AChE1, at 30°C, pH not specified in the publication); 0.0503 mM for dichlorvos (isoform AChE2, at 30°C, pH not specified in the publication); 0.0533 mM for propoxur (isoform AChE2, at 30°C, pH not specified in the publication); 0.185 mM for propoxur (isoform AChE1, at 30°C, pH not specified in the publication); 0.353 mM for dichlorvos (isoform AChE1, at 30°C, pH not specified in the publication); 1.2 mM for Carbaryl (isoform AChE1, at 30°C, pH not specified in the publication)
KM: 0.089 mM for acetylthiocholine (isoform AChE2, at 30°C, pH not specified in the publication); 0.179 mM for butyrylthiocholine (isoform AChE2, at 30°C, pH not specified in the publication); 1.14 mM for acetylthiocholine (isoform AChE1, at 30°C, pH not specified in the publication); 2.23 mM for butyrylthiocholine (isoform AChE1, at 30°C, pH not specified in the publication)
Function: physiological function (isoform AChE2 is responsible for synaptic transmission. Isoform AChE1 plays a protective role against xenobiotics)
Localisation: membrane (isoform AChE2 is associated with the cell membrane via the glycophosphatidylinositol anchor); soluble (isoform AChE1)
Source tissue: central nervous system (isoform AChE2 is predominately expressed in the central nervous system (CNS) while isoform AChE1 is abundantly observed not only in the CNS but also in the peripheral nervous system/non-neuronal tissues); ganglion (isoform AChE2 is predominately expressed in ganglia); head (isoform AChE2 is predominately expressed in the head)
Subunits: homodimer (2 * 79000, isoform AChE2, SDS-PAGE); homodimer (2 * 88000, isoform AChE1, SDS-PAGE)
Molecular weight: 79000 Da (2 * 79000, isoform AChE2, SDS-PAGE); 88000 Da (2 * 88000, isoform AChE1, SDS-PAGE); 140000 Da (isoform AChE2, gel filtration); 185000 Da (isoform AChE1, gel filtration)
Cloning: expressed in Sf9 cells
Names used: AChE1 (isoform); AChE2 (isoform)

Acharya, J.; Dubey, D.K.; Srivastava, A.K.; Raza, S.K. In vitro reactivation of sarin-inhibited human acetylcholinesterase (AChE) by bis-pyridinium oximes connected by xylene linkers (2011), Toxicol. In Vitro, 25, 251-256.
Organisms: Homo sapiens
Natural substrates and products: acetylcholine + H2O -> choline + acetate
Substrates and products: acetylthiocholine + H2O -> thiocholine + acetate
Activators (+): 2-PAM (34% reactivation of enzyme inhibited by sarin at 1 mM within 10 min); N,N'-4-xylene-bis-[(2,2'-hydroxyiminomethyl)pyridinium] dibromide (most potent reactivator for enzyme inhibited by sarin (45% regeneration at 1 mM within 10 min)); N,N'-4-xylene-bis[(3,3'-hydroxyiminomethyl)-pyridinium] dibromide (33% reactivation of enzyme inhibited by sarin at 1 mM within 10 min); obidoxime (24% reactivation of enzyme inhibited by sarin at 1 mM within 10 min)
Inhibitors (-): sarin; soman; Tabun; VX
Names used: AChE

Worek, F.; Aurbek, N.; Wille, T.; Eyer, P.; Thiermann, H. Kinetic analysis of interactions of paraoxon and oximes with human, Rhesus monkey, swine, rabbit, rat and guinea pig acetylcholinesterase (2011), Toxicol. Lett., 200, 19-23.
Organisms: Cavia porcellus, Homo sapiens, Oryctolagus cuniculus, Rattus norvegicus, Sus scrofa
Natural substrates and products: acetylcholine + H2O -> choline + acetate [Cavia porcellus, Homo sapiens, Rattus norvegicus, Sus scrofa, Oryctolagus cuniculus]
Substrates and products: acetylthiocholine + H2O -> thiocholine + acetate [Cavia porcellus, Homo sapiens, Rattus norvegicus, Sus scrofa, Oryctolagus cuniculus]
Inhibitors (-): HI-6 [Cavia porcellus, Homo sapiens, Oryctolagus cuniculus, Rattus norvegicus, Sus scrofa]; MMB-4 [Cavia porcellus, Homo sapiens, Oryctolagus cuniculus, Rattus norvegicus, Sus scrofa]; obidoxime [Cavia porcellus, Homo sapiens, Oryctolagus cuniculus, Rattus norvegicus, Sus scrofa]; paraoxon [Cavia porcellus, Homo sapiens, Oryctolagus cuniculus, Rattus norvegicus, Sus scrofa]; pralidoxime [Cavia porcellus, Homo sapiens, Oryctolagus cuniculus, Rattus norvegicus, Sus scrofa]
Source tissue: erythrocyte [Cavia porcellus, Homo sapiens, Rattus norvegicus, Sus scrofa, Oryctolagus cuniculus]
Names used: AChE [Cavia porcellus, Homo sapiens, Rattus norvegicus, Sus scrofa, Oryctolagus cuniculus]

Herkert, N.M.; Freude, G.; Kunz, U.; Thiermann, H.; Worek, F. Comparative kinetics of organophosphates and oximes with erythrocyte, muscle and brain acetylcholinesterase (2012), Toxicol. Lett., 209, 173-178.
Organisms: Cavia porcellus, Homo sapiens, Sus scrofa
Natural substrates and products: acetylcholine + H2O -> choline + acetate [Cavia porcellus, Homo sapiens, Sus scrofa]
Substrates and products: acetylthiocholine + H2O -> thiocholine + acetate [Cavia porcellus, Homo sapiens, Sus scrofa]
Activators (+): HI-6 (reactivates the sarin- and paraoxon-inhibited enzyme) [Cavia porcellus, Homo sapiens, Sus scrofa]; obidoxime (reactivates the sarin- and paraoxon-inhibited enzyme) [Cavia porcellus, Homo sapiens, Sus scrofa]
Inhibitors (-): paraoxon (more than 95% inhibition at 0.001 mM) [Cavia porcellus, Homo sapiens, Sus scrofa]; sarin (more than 95% inhibition at 50 nM) [Cavia porcellus, Sus scrofa]; sarin (more than 95% inhibition at 30 nM) [Homo sapiens]
KM: 0.0923 mM for acetylthiocholine (enzyme from erythrocyte, pH and temperature not specified in the publication) [Homo sapiens]; 0.0924 mM for acetylthiocholine (enzyme from muscle, pH and temperature not specified in the publication) [Homo sapiens]; 0.1011 mM for acetylthiocholine (enzyme from brain, pH and temperature not specified in the publication) [Homo sapiens]
Source tissue: brain [Cavia porcellus, Homo sapiens, Sus scrofa]; erythrocyte [Cavia porcellus, Homo sapiens, Sus scrofa]; muscle [Cavia porcellus, Homo sapiens, Sus scrofa]
Names used: AChE [Cavia porcellus, Homo sapiens, Sus scrofa]

Worek, F.; Bierwisch, A.; Wille, T.; Koller, M.; Thiermann, H. Kinetic interactions of a homologous series of bispyridinium monooximes (HGG oximes) with native and phosphonylated human acetylcholinesterase (2012), Toxicol. Lett., 212, 29-32.
Organisms: Homo sapiens
Natural substrates and products: acetylcholine + H2O -> choline + acetate
Substrates and products: acetylthiocholine + H2O -> thiocholine + acetate
Inhibitors (-): 1-[[(3-acetylpyridinium-1-yl)methoxy]methyl]-2-[(E)-(hydroxyimino)methyl]pyridinium diiodide; 1-[[(3-butanoylpyridinium-1-yl)methoxy]methyl]-2-[(E)-(hydroxyimino)methyl]pyridinium diiodide; 1-[[(3-decanoylpyridinium-1-yl)methoxy]methyl]-2-[(E)-(hydroxyimino)methyl]pyridinium diiodide; 1-[[(3-heptanoylpyridinium-1-yl)methoxy]methyl]-2-[(E)-(hydroxyimino)methyl]pyridinium diiodide; 1-[[(3-hexanoylpyridinium-1-yl)methoxy]methyl]-2-[(E)-(hydroxyimino)methyl]pyridinium diiodide; 2-[(E)-(hydroxyimino)methyl]-1-[[(3-nonanoylpyridinium-1-yl)methoxy]methyl]pyridinium diiodide; 2-[(E)-(hydroxyimino)methyl]-1-[[(3-octanoylpyridinium-1-yl)methoxy]methyl]pyridinium diiodide; 2-[(E)-(hydroxyimino)methyl]-1-[[(3-pentanoylpyridinium-1-yl)methoxy]methyl]pyridinium diiodide; 2-[(E)-(hydroxyimino)methyl]-1-[[(3-propanoylpyridinium-1-yl)methoxy]methyl]pyridinium diiodide; 2-[(E)-(hydroxyimino)methyl]-1-[[(3-undecanoylpyridinium-1-yl)methoxy]methyl]pyridinium diiodide; cyclosarin; HI-6 (more than 95% inhibition at 20 nM)
IC50: 0.0087 mM for 1-[[(3-decanoylpyridinium-1-yl)methoxy]methyl]-2-[(E)-(hydroxyimino)methyl]pyridinium diiodide (at pH 7.4 and 37°C); 0.0124 mM for 2-[(E)-(hydroxyimino)methyl]-1-[[(3-undecanoylpyridinium-1-yl)methoxy]methyl]pyridinium diiodide (at pH 7.4 and 37°C); 0.0174 mM for 2-[(E)-(hydroxyimino)methyl]-1-[[(3-nonanoylpyridinium-1-yl)methoxy]methyl]pyridinium diiodide (at pH 7.4 and 37°C); 0.0275 mM for 2-[(E)-(hydroxyimino)methyl]-1-[[(3-octanoylpyridinium-1-yl)methoxy]methyl]pyridinium diiodide (at pH 7.4 and 37°C); 0.0555 mM for 1-[[(3-heptanoylpyridinium-1-yl)methoxy]methyl]-2-[(E)-(hydroxyimino)methyl]pyridinium diiodide (at pH 7.4 and 37°C); 0.0828 mM for 1-[[(3-hexanoylpyridinium-1-yl)methoxy]methyl]-2-[(E)-(hydroxyimino)methyl]pyridinium diiodide (at pH 7.4 and 37°C); 0.1486 mM for 2-[(E)-(hydroxyimino)methyl]-1-[[(3-pentanoylpyridinium-1-yl)methoxy]methyl]pyridinium diiodide (at pH 7.4 and 37°C); 0.1649 mM for 1-[[(3-butanoylpyridinium-1-yl)methoxy]methyl]-2-[(E)-(hydroxyimino)methyl]pyridinium diiodide (at pH 7.4 and 37°C); 0.2206 mM for 1-[[(3-acetylpyridinium-1-yl)methoxy]methyl]-2-[(E)-(hydroxyimino)methyl]pyridinium diiodide (at pH 7.4 and 37°C); 0.2406 mM for 2-[(E)-(hydroxyimino)methyl]-1-[[(3-propanoylpyridinium-1-yl)methoxy]methyl]pyridinium diiodide (at pH 7.4 and 37°C)
Source tissue: erythrocyte
Names used: AChE

Saa, L.; Grinyte, R.; Sanchez-Iglesias, A.; Liz-Marzan, L.M.; Pavlov, V. Blocked enzymatic etching of gold nanorods application to colorimetric detection of acetylcholinesterase activity and its inhibitors (2016), ACS Appl. Mater. Interfaces, 8, 11139-11146 .
Organisms: Electrophorus electricus
Protein: ache (O42275)
Natural substrates and products: acetylcholine + H2O -> choline + acetate
Substrates and products: acetylthiocholine + H2O -> thiocholine + acetate; thiols block the enzymatic etching of gold nanorods(thiocholine on the rate of horseradish peroxidase-catalyzed AuNR etching), application to colorimetric detection of acetylcholinesterase activity and its inhibitors, overview
Inhibitors (-): galantamine (galantamine competes with the substrate for binding to the active site of enzyme AChE in a reversible manner, inhibitory mechanism, overview); thiols block the enzymatic etching of gold nanorods(thiocholine on the rate of horseradish peroxidase-catalyzed AuNR etching), application to colorimetric detection of acetylcholinesterase activity and its inhibitors, method, detailed overview; paraoxon
KM: Michaelis-Menten kinetics
Source tissue: commercial preparation
pH optimum: 7.4 (assay at)
Temperature optimum: 22 °C (assay at room temperature)
Names used: acetylcholine esterase; AChE

Araujo, M.C.; Assis, C.R.; Silva, L.C.; Machado, D.C.; Silva, K.C.; Lima, A.V.; Carvalho, L.B.; Bezerra, R.de S.; Oliveira, M.B. Brain acetylcholinesterase of jaguar cichlid (Parachromis managuensis) from physicochemical and kinetic properties to its potential as biomarker of pesticides and metal ions (2016), Aquat. Toxicol., 177, 182-189 .
Organisms: Parachromis managuensis
Natural substrates and products: acetylcholine + H2O -> choline + acetate
Substrates and products: acetylthiocholine + H2O -> thiocholine + acetate
Metals and ions: no or poor effect by Al3+, Ba2+, Mg2+, Mn2+, and Fe2+ at 1 mM
Inhibitors (-): BW284c51; Carbaryl; carbofuran; Cd2+ (25% inhibition at 1 mM); Cu2+ (53% inhibition at 1 mM); dichlorvos; eserine; Hg2+ (complete inhibition at 1 mM); iso-ompa; Mn2+ (about 20% inhibition at 1 mM); neostigmine; Pb2+ (slight inhibition); Zn2+ (17% inhibition at 1 mM)
Ki: 0.00012 mM for Hg2+ (pH 8.0, 25°C); 0.0012 mM for eserine (pH 8.0, 25°C); 0.0014 mM for iso-ompa (pH 8.0, 25°C); 0.0044 mM for neostigmine (pH 8.0, 25°C); 0.00725 mM for Cu2+ (pH 8.0, 25°C); 0.0082 mM for BW284c51 (pH 8.0, 25°C); 0.0343 mM for Cd2+ (pH 8.0, 25°C); 0.1216 mM for Zn2+ (pH 8.0, 25°C)
IC50: 0.013 mM for Hg2+ (pH 8.0, 25°C); 0.1165 mM for Zn2+ (pH 8.0, 25°C); 0.17 mM for eserine (pH 8.0, 25°C); 0.2 mM for iso-ompa (pH 8.0, 25°C); 0.61 mM for neostigmine (pH 8.0, 25°C); 0.773 mM for Cu2+ (pH 8.0, 25°C); 0.87 mM for BW284c51 (pH 8.0, 25°C); 3.656 mM for Cd2+ (pH 8.0, 25°C); 7.75 mM for Pb2+ (pH 8.0, 25°C); 12.969 mM for Zn2+ (pH 8.0, 25°C)
KM: Michaelis-Menten kinetics; 0.59 mM for acetylthiocholine (pH 8.0, 25°C)
Source tissue: brain
pH optimum: 8
pH range: 7-9 (over 60% of maximal activity within this range)
Temperature optimum: 35 °C
Temperature range: 20-40 °C (over 60% of maximal activity within this range)
Application: diagnostics (the enzyme has potential as biomarker of pesticides and metal ions)
Names used: AChE

Araujo, M.C.; Assis, C.R.D.; Silva, K.C.C.; Souza, K.S.; Azevedo, R.S.; Alves, M.H.M.E.; Silva, L.C.; Silva, V.L.; Adam, M.L.; Carvalho Junior, L.B.; Souza Bezerra, R.; Oliveira, M.B.M. Characterization of brain acetylcholinesterase of bentonic fish Hoplosternum littorale perspectives of application in pesticides and metal ions biomonitoring (2018), Aquat. Toxicol., 205, 213-226 .
Organisms: Hoplosternum littorale
Natural substrates and products: acetylcholine + H2O -> choline + acetate
Substrates and products: acetylthiocholine + H2O -> thiocholine + acetate; activity detection with chromogenic reagent 5,5'-dithiobis-(2-nitrobenzoic) acid (DTNB)
Metals and ions: no or poor effects by 1 mM of Fe2+, Mn2+, Mg2+, and K+
Inhibitors (-): Aldicarb; As3+; BW284c51; Carbaryl; carbofuran; Cd2+; chlorpyrifos; Cu2+; diazinon; dichlorvos; Diflubenzuron; eserine; Hg2+; iso-ompa; neostigmine; novaluron; parathion-methyl; Pb2+; pyriproxyfen; temephos; Zn2+
Ki: 0.0000145 mM for neostigmine (pH 8.0, 30°C); 0.0000184 mM for BW284c51 (pH 8.0, 30°C); 0.0000247 mM for eserine (pH 8.0, 30°C); 0.000035 mM for iso-ompa (pH 8.0, 30°C)
IC50: 0.0002 mM for eserine (pH 8.0, 30°C); 0.00034 mM for neostigmine (pH 8.0, 30°C); 0.00196 mM for BW284c51 (pH 8.0, 30°C); 0.00483 mM for iso-ompa (pH 8.0, 30°C)
KM: Michaelis-Menten kinetics; 1.47 mM for acetylthiocholine (pH 8.0, 30°C)
kcat: 8100 s-1 for acetylthiocholine (pH 8.0, 30°C)
kcat/KM: 5510 mM-1 s-1 for acetylthiocholine (pH 8.0, 30°C)
Function: physiological function (acetylcholinesterase (AChE) is a serine hydrolase, whose main function is to modulate neurotransmission at cholinergic synapses. It is, therefore, the primary target of some pesticides and heavy metals. Its inhibition in aquatic organisms has been used as an indicator of the presence of these pollutants in water bodies. Acetylcholinesterase is a key enzyme in the regulation of synaptic transmission. AChE promotes the hydrolysis of the neurotransmitter, acetylcholine, to ensure intermittent nerve impulses (which characterize neuronal communication) while preventing acute cholinergic syndrome that can result if this neurotransmitter accumulates in the nerve endings of the central and peripheral nervous system)
Source tissue: brain; central nervous system; neuron
pH optimum: 8
Temperature optimum: 30 °C
Temperature range: 15-45 °C (over 70% of maximal activity within this range)
Thermal stability: 30 °C (100% activity remaining); 40 °C (80% activity remaining); 50 °C (no activity remaining)
Application: diagnostics (the enzyme has potential as biomarker of pesticides and metal ions)
Names used: AChE

Saxena, A.; Belinskaya, T.; Schopfer, L.M.; Lockridge, O. Characterization of butyrylcholinesterase from porcine milk (2018), Arch. Biochem. Biophys., 652, 38-49 .
Organisms: Homo sapiens
Protein: ACHE (P22303)
Natural substrates and products: acetylcholine + H2O -> choline + acetate
Substrates and products: acetylthiocholine + H2O -> thiocholine + acetate; no activity with butyrylcholine; propionylthiocholine + H2O -> thiocholine + propionate
Inhibitors (-): (-)-huperzine A; 1,5-bis(4-allyldimethylammoniumphenyl)pentan-3-one dibromide (i.e. BW284c51); acetylthiocholine; butyrylthiocholine; decamethonium; diisopropyl fluorophosphate (inhibition, aging, and reactivation kinetics); edrophonium; ethopropazine; recombinant HuAChE shows substrate inhibition; phenothiazine; propidium; propionylthiocholine; tacrine; tetra(monoisopropyl)diphosphortetramide (irreversible)
Ki: 0.00000032 mM for (-)-huperzine A (pH 8.0, 22°C); 0.000003 mM for 1,5-bis(4-allyldimethylammoniumphenyl)pentan-3-one dibromide (pH 8.0, 22°C); 0.000037 mM for tacrine (pH 8.0, 22°C); 0.00036 mM for edrophonium (pH 8.0, 22°C); 0.00049 mM for propidium (pH 8.0, 22°C); 0.0022 mM for decamethonium (pH 8.0, 22°C); 0.0046 mM for tetra(monoisopropyl)diphosphortetramide (pH 8.0, 22°C); 0.0653 mM for ethopropazine (pH 8.0, 22°C)
KM: 0.11 mM for acetylthiocholine (recombinant enzyme, pH 8.0, 22°C); 0.15 mM for propionylthiocholine (recombinant enzyme, pH 8.0, 22°C)
kcat: 3.72 s-1 for propionylthiocholine (recombinant enzyme, pH 8.0, 22°C); 7.18 s-1 for acetylthiocholine (recombinant enzyme, pH 8.0, 22°C)
kcat/KM: 24.8 mM-1 s-1 for propionylthiocholine (recombinant enzyme, pH 8.0, 22°C); 65.3 mM-1 s-1 for acetylthiocholine (recombinant enzyme, pH 8.0, 22°C)
Function: the concentration of active sites in rHuAChE is determined by titration with 7-(O,O-diethyl-phosphinyloxy)-1-methylquinolinium methylsulfate (DEPQ)
pH optimum: 8 (assay at)
Temperature optimum: 22 °C (assay at)
Cloning: recombinant expression of HuAChE in CHO cells
Purification: recombinant enzyme HuAChE from CHO cells by procainamide affinity chromatography
Names used: AChE; HuAChE

Kornjaca, D.; Zivkovic, V.; Krstic, D.; Colovic, M.; Duric, M.; Stankovic, S.; Mutavdzin, S.; Jakovljevic, V.; Duric, D. The effects of acute hyperhomocysteinemia induced by DL-homocysteine or DL-homocysteine thiolactone on serum biochemical parameters, plasma antioxidant enzyme and cardiac acetylcholinesterase activities in the rat (2018), Arch. Biol. Sci., 70, 241-248 .
Organisms: Rattus norvegicus, Rattus norvegicus Wistar
Protein: Ache (P37136) [Rattus norvegicus, Rattus norvegicus Wistar]
Inhibitors (-): DL-homocysteine (inhibits the enzyme in cardiac tissue of male rats) [Rattus norvegicus]; DL-homocysteine thiolactone (inhibits the enzyme in cardiac tissue of male rats) [Rattus norvegicus]; DL-homocysteine and DL-homocysteine thiolactone inhibit the activity of enzyme AChE in rat cardiac tissue, but increase the activity of antioxidant enzymes, overview [Rattus norvegicus]
Function: malfunction (negative effects of acute hyperhomocysteinemia induced by DL-homocysteine or DL-homocysteine thiolactone on serum biochemical parameters, plasma antioxidant enzyme and cardiac acetylcholinesterase activities in the rat) [Rattus norvegicus]
Source tissue: heart [Rattus norvegicus]
pH optimum: 8 (assay at) [Rattus norvegicus]
Names used: AChE [Rattus norvegicus]

Madaiah, M.; Jayanna, B.K.; Manu, A.S.; Prashanth, M.K.; Revanasiddappa, H.D.; Veeresh, B. Synthesis, characterization, and evaluation of difluoropyrido[4,3-b]indoles as potential agents for acetylcholinesterase and antiamnesic activity (2017), Arch. Pharm., 350, e1600303 .
Organisms: Rattus norvegicus
Natural substrates and products: acetylcholine + H2O -> choline + acetate
Substrates and products: acetylthiocholine + H2O -> thiocholine + acetate
Inhibitors (-): 4,4-difluoro-8-(propan-2-yl)-N-(2,3,4-trifluorophenyl)-1,3,4,5-tetrahydro-2H-pyrido[4,3-b]indole-2-carboxamide; 4,4-difluoro-8-(propan-2-yl)-N-propyl-1,3,4,5-tetrahydro-2H-pyrido[4,3-b]indole-2-carboxamide; 4,4-difluoro-N,8-di(propan-2-yl)-1,3,4,5-tetrahydro-2Hpyrido[4,3-b]indole-2-carboxamide; 4,4-difluoro-N-(2-fluorophenyl)-8-(propan-2-yl)-1,3,4,5-tetrahydro-2H-pyrido[4,3-b]indole-2-carboxamide; 4,4-difluoro-N-(3-fluorophenyl)-8-(propan-2-yl)-1,3,4,5-tetrahydro-2H-pyrido[4,3-b]indole-2-carboxamide; 4,4-difluoro-N-(4-fluorophenyl)-8-(propan-2-yl)-1,3,4,5-tetrahydro-2H-pyrido[4,3-b]indole-2-carboxamide; donepezil; synthesis of difluoropyrido[4,3-b]indoles and evaluation as acetylcholinesterase inhibitors, anti-amnesic effect of synthesized compounds against scopolamine-induced memory loss, overview; N-(2,4-difluorophenyl)-4,4-difluoro-8-(propan-2-yl)-1,3,4,5-tetrahydro-2H-pyrido[4,3-b]indole-2-carboxamide; N-(2,4-dimethylphenyl)-4,4-difluoro-8-(propan-2-yl)-1,3,4,5-tetrahydro-2H-pyrido[4,3-b]indole-2-carboxamide; N-(2,5-difluorophenyl)-4,4-difluoro-8-(propan-2-yl)-1,3,4,5-tetrahydro-2H-pyrido[4,3-b]indole-2-carboxamide; N-(2,6-difluorophenyl)-4,4-difluoro-8-(propan-2-yl)-1,3,4,5-tetrahydro-2H-pyrido[4,3-b]indole-2-carboxamide; N-(2-chlorophenyl)-4,4-difluoro-8-(propan-2-yl)-1,3,4,5-tetrahydro-2H-pyrido[4,3-b]indole-2-carboxamide; N-(2-cyanophenyl)-4,4-difluoro-8-(propan-2-yl)-1,3,4,5-tetrahydro-2H-pyrido[4,3-b]indole-2-carboxamide; N-(2-methoxyphenyl)-4,4-difluoro-8-(propan-2-yl)-1,3,4,5-tetrahydro-2H-pyrido[4,3-b]indole-2-carboxamide; N-(2-methylphenyl)-4,4-difluoro-8-(propan-2-yl)-1,3,4,5-tetrahydro-2H-pyrido[4,3-b]indole-2-carboxamide; N-(3,4-difluorophenyl)-4,4-difluoro-8-(propan-2-yl)-1,3,4,5-tetrahydro-2H-pyrido[4,3-b]indole-2-carboxamide; N-(3,4-dimethylphenyl)-4,4-difluoro-8-(propan-2-yl)-1,3,4,5-tetrahydro-2H-pyrido[4,3-b]indole-2-carboxamide; N-(3,5-dimethylphenyl)-4,4-difluoro-8-(propan-2-yl)-1,3,4,5-tetrahydro-2H-pyrido[4,3-b]indole-2-carboxamide; N-(3-chlorophenyl)-4,4-difluoro-8-(propan-2-yl)-1,3,4,5-tetrahydro-2H-pyrido[4,3-b]indole-2-carboxamide; N-(3-ethylphenyl)-4,4-difluoro-8-(propan-2-yl)-1,3,4,5-tetrahydro-2H-pyrido[4,3-b]indole-2-carboxamide; N-(3-methylphenyl)-4,4-difluoro-8-(propan-2-yl)-1,3,4,5-tetrahydro-2H-pyrido[4,3-b]indole-2-carboxamide; N-(4-methoxyphenyl)-4,4-difluoro-8-(propan-2-yl)-1,3,4,5-tetrahydro-2H-pyrido[4,3-b]indole-2-carboxamide; N-(4-methylphenyl)-4,4-difluoro-8-(propan-2-yl)-1,3,4,5-tetrahydro-2H-pyrido[4,3-b]indole-2-carboxamide; N-cyclopentyl-4,4-difluoro-8-(propan-2-yl)-1,3,4,5-tetrahydro-2H-pyrido[4,3-b]indole-2-carboxamide; N-ethyl-4,4-difluoro-8-(propan-2-yl)-1,3,4,5-tetrahydro-2H-pyrido[4,3-b]indole-2-carboxamide; neostigmine
IC50: 0.0000067 mM for donepezil (pH 7.4, temperature not specified in the publication); 0.0000462 mM for neostigmine (pH 7.4, temperature not specified in the publication); 0.0000476 mM for 4,4-difluoro-8-(propan-2-yl)-N-(2,3,4-trifluorophenyl)-1,3,4,5-tetrahydro-2H-pyrido[4,3-b]indole-2-carboxamide (pH 7.4, temperature not specified in the publication); 0.0000483 mM for N-(2,6-difluorophenyl)-4,4-difluoro-8-(propan-2-yl)-1,3,4,5-tetrahydro-2H-pyrido[4,3-b]indole-2-carboxamide (pH 7.4, temperature not specified in the publication); 0.0000494 mM for N-(2,5-difluorophenyl)-4,4-difluoro-8-(propan-2-yl)-1,3,4,5-tetrahydro-2H-pyrido[4,3-b]indole-2-carboxamide (pH 7.4, temperature not specified in the publication); 0.0000499 mM for N-(3,4-difluorophenyl)-4,4-difluoro-8-(propan-2-yl)-1,3,4,5-tetrahydro-2H-pyrido[4,3-b]indole-2-carboxamide (pH 7.4, temperature not specified in the publication); 0.0000508 mM for N-(2,4-difluorophenyl)-4,4-difluoro-8-(propan-2-yl)-1,3,4,5-tetrahydro-2H-pyrido[4,3-b]indole-2-carboxamide (pH 7.4, temperature not specified in the publication); 0.0000515 mM for 4,4-difluoro-N-(4-fluorophenyl)-8-(propan-2-yl)-1,3,4,5-tetrahydro-2H-pyrido[4,3-b]indole-2-carboxamide (pH 7.4, temperature not specified in the publication); 0.0000527 mM for 4,4-difluoro-N-(3-fluorophenyl)-8-(propan-2-yl)-1,3,4,5-tetrahydro-2H-pyrido[4,3-b]indole-2-carboxamide (pH 7.4, temperature not specified in the publication); 0.0000563 mM for 4,4-difluoro-N-(2-fluorophenyl)-8-(propan-2-yl)-1,3,4,5-tetrahydro-2H-pyrido[4,3-b]indole-2-carboxamide (pH 7.4, temperature not specified in the publication); 0.0000653 mM for N-(2-cyanophenyl)-4,4-difluoro-8-(propan-2-yl)-1,3,4,5-tetrahydro-2H-pyrido[4,3-b]indole-2-carboxamide (pH 7.4, temperature not specified in the publication); 0.0000967 mM for 4,4-difluoro-8-(propan-2-yl)-N-propyl-1,3,4,5-tetrahydro-2H-pyrido[4,3-b]indole-2-carboxamide (pH 7.4, temperature not specified in the publication); 0.0000987 mM for N-(2-methoxyphenyl)-4,4-difluoro-8-(propan-2-yl)-1,3,4,5-tetrahydro-2H-pyrido[4,3-b]indole-2-carboxamide (pH 7.4, temperature not specified in the publication); 0.0000991 mM for N-cyclopentyl-4,4-difluoro-8-(propan-2-yl)-1,3,4,5-tetrahydro-2H-pyrido[4,3-b]indole-2-carboxamide (pH 7.4, temperature not specified in the publication); 0.0001014 mM for N-ethyl-4,4-difluoro-8-(propan-2-yl)-1,3,4,5-tetrahydro-2H-pyrido[4,3-b]indole-2-carboxamide (pH 7.4, temperature not specified in the publication); 0.0001023 mM for N-(4-methylphenyl)-4,4-difluoro-8-(propan-2-yl)-1,3,4,5-tetrahydro-2H-pyrido[4,3-b]indole-2-carboxamide (pH 7.4, temperature not specified in the publication); 0.0001024 mM for N-(3-ethylphenyl)-4,4-difluoro-8-(propan-2-yl)-1,3,4,5-tetrahydro-2H-pyrido[4,3-b]indole-2-carboxamide (pH 7.4, temperature not specified in the publication); 0.0001039 mM for N-(2-methylphenyl)-4,4-difluoro-8-(propan-2-yl)-1,3,4,5-tetrahydro-2H-pyrido[4,3-b]indole-2-carboxamide (pH 7.4, temperature not specified in the publication); 0.0001039 mM for N-(4-methoxyphenyl)-4,4-difluoro-8-(propan-2-yl)-1,3,4,5-tetrahydro-2H-pyrido[4,3-b]indole-2-carboxamide (pH 7.4, temperature not specified in the publication); 0.0001052 mM for 4,4-difluoro-N,8-di(propan-2-yl)-1,3,4,5-tetrahydro-2Hpyrido[4,3-b]indole-2-carboxamide (pH 7.4, temperature not specified in the publication); 0.0001156 mM for N-(3-methylphenyl)-4,4-difluoro-8-(propan-2-yl)-1,3,4,5-tetrahydro-2H-pyrido[4,3-b]indole-2-carboxamide (pH 7.4, temperature not specified in the publication); 0.0001682 mM for N-(3-chlorophenyl)-4,4-difluoro-8-(propan-2-yl)-1,3,4,5-tetrahydro-2H-pyrido[4,3-b]indole-2-carboxamide (pH 7.4, temperature not specified in the publication); 0.0001684 mM for N-(3,5-dimethylphenyl)-4,4-difluoro-8-(propan-2-yl)-1,3,4,5-tetrahydro-2H-pyrido[4,3-b]indole-2-carboxamide (pH 7.4, temperature not specified in the publication); 0.0001686 mM for N-(2,4-dimethylphenyl)-4,4-difluoro-8-(propan-2-yl)-1,3,4,5-tetrahydro-2H-pyrido[4,3-b]indole-2-carboxamide (pH 7.4, temperature not specified in the publication)
IC50: 0.0001739 mM for N-(2-chlorophenyl)-4,4-difluoro-8-(propan-2-yl)-1,3,4,5-tetrahydro-2H-pyrido[4,3-b]indole-2-carboxamide (pH 7.4, temperature not specified in the publication); 0.0001739 mM for N-(3,4-dimethylphenyl)-4,4-difluoro-8-(propan-2-yl)-1,3,4,5-tetrahydro-2H-pyrido[4,3-b]indole-2-carboxamide (pH 7.4, temperature not specified in the publication)
Source tissue: brain
pH optimum: 7.4 (assay at)
Names used: AChE